TIMP1
Organism: Homo sapiens
Identifier: P01033
Protein name: Metalloproteinase inhibitor 1

Regulation collected from pathway and interaction resources:
1. MMP9 (Matrix metalloproteinase-9) inhibits TIMP1 [BioGRID, HINT, IntAct, Lit-BM-17, Wang; PMID 10895974, 19010413, 24330623, 33961781]
2. GNRHR (Gonadotropin-releasing hormone receptor) inhibits TIMP1 [SPIKE; PMID 17201186]
3. TWIST1 (Twist-related protein 1) inhibits TIMP1 [SPIKE; PMID 19513566]
4. Signalling regulators without a cited paper, each activates TIMP1: FGF2, FOS, IL4, JUN, JUND, OSM, STAT3, THBS1 [Wang]
5. Signalling regulators without a cited paper, each inhibits TIMP1: MPO [Wang]
6. FOSB+JUN complex induces transcription of TIMP1 [ExTRI, GEREDB, NTNU.Curated, TFactS, TRRUST; PMID 10051488, 10388555, 10497161, 11337499, 12525489, 1420363, 15485866, 15777790, 15860571, 15987715, 17133482, 2159816, 24036113, 8557686, 8559663, 8601460, 9478976]
7. FOSB+JUNB complex induces transcription of TIMP1 [ExTRI, GEREDB, NTNU.Curated, TFactS, TRRUST; PMID 10051488, 10388555, 10497161, 11337499, 12525489, 1420363, 15485866, 15777790, 15860571, 15987715, 17133482, 2159816, 24036113, 8557686, 8559663, 8601460, 9478976]
8. FOSB+JUND complex induces transcription of TIMP1 [ExTRI, GEREDB, NTNU.Curated, TFactS, TRRUST; PMID 10051488, 10388555, 10497161, 11337499, 12525489, 1420363, 15485866, 15777790, 15860571, 15987715, 17133482, 2159816, 24036113, 8557686, 8559663, 8601460, 9478976]
9. FOSL1+JUN complex induces transcription of TIMP1 [ExTRI, GEREDB, NTNU.Curated, TFactS, TRRUST; PMID 10051488, 10388555, 10497161, 11337499, 12525489, 1420363, 15485866, 15777790, 15860571, 15987715, 17133482, 2159816, 24036113, 8557686, 8559663, 8601460, 9478976]
10. FOSL1+JUNB complex induces transcription of TIMP1 [ExTRI, GEREDB, NTNU.Curated, TFactS, TRRUST; PMID 10051488, 10388555, 10497161, 11337499, 12525489, 1420363, 15485866, 15777790, 15860571, 15987715, 17133482, 2159816, 24036113, 8557686, 8559663, 8601460, 9478976]
11. FOSL1+JUND complex induces transcription of TIMP1 [ExTRI, GEREDB, NTNU.Curated, TFactS, TRRUST; PMID 10051488, 10388555, 10497161, 11337499, 12525489, 1420363, 15485866, 15777790, 15860571, 15987715, 17133482, 2159816, 24036113, 8557686, 8559663, 8601460, 9478976]
12. FOSL2+JUN complex induces transcription of TIMP1 [ExTRI, GEREDB, NTNU.Curated, TFactS, TRRUST; PMID 10051488, 10388555, 10497161, 11337499, 12525489, 1420363, 15485866, 15777790, 15860571, 15987715, 17133482, 2159816, 24036113, 8557686, 8559663, 8601460, 9478976]
13. FOSL2+JUNB complex induces transcription of TIMP1 [ExTRI, GEREDB, NTNU.Curated, TFactS, TRRUST; PMID 10051488, 10388555, 10497161, 11337499, 12525489, 1420363, 15485866, 15777790, 15860571, 15987715, 17133482, 2159816, 24036113, 8557686, 8559663, 8601460, 9478976]
14. FOSL2+JUND complex induces transcription of TIMP1 [ExTRI, GEREDB, NTNU.Curated, TFactS, TRRUST; PMID 10051488, 10388555, 10497161, 11337499, 12525489, 1420363, 15485866, 15777790, 15860571, 15987715, 17133482, 2159816, 24036113, 8557686, 8559663, 8601460, 9478976]
15. FOS+JUN complex induces transcription of TIMP1 [ExTRI, GEREDB, NTNU.Curated, TFactS, TRRUST; PMID 10051488, 10388555, 10497161, 11337499, 12525489, 1420363, 15485866, 15777790, 15860571, 15987715, 17133482, 2159816, 24036113, 8557686, 8559663, 8601460, 9478976]
16. FOS+JUNB complex induces transcription of TIMP1 [ExTRI, GEREDB, NTNU.Curated, TFactS, TRRUST; PMID 10051488, 10388555, 10497161, 11337499, 12525489, 1420363, 15485866, 15777790, 15860571, 15987715, 17133482, 2159816, 24036113, 8557686, 8559663, 8601460, 9478976]
17. FOS+JUND complex induces transcription of TIMP1 [ExTRI, GEREDB, NTNU.Curated, TFactS, TRRUST; PMID 10051488, 10388555, 10497161, 11337499, 12525489, 1420363, 15485866, 15777790, 15860571, 15987715, 17133482, 2159816, 24036113, 8557686, 8559663, 8601460, 9478976]
18. JUN complex induces transcription of TIMP1 [ExTRI, GEREDB, NTNU.Curated, TFactS, TRRUST; PMID 10051488, 10388555, 10497161, 11337499, 12525489, 1420363, 15485866, 15777790, 15860571, 15987715, 17133482, 2159816, 24036113, 8557686, 8559663, 8601460, 9478976]
19. JUNB complex induces transcription of TIMP1 [ExTRI, GEREDB, NTNU.Curated, TFactS, TRRUST; PMID 10051488, 10388555, 10497161, 11337499, 12525489, 1420363, 15485866, 15777790, 15860571, 15987715, 17133482, 2159816, 24036113, 8557686, 8559663, 8601460, 9478976]
20. JUNB+JUND complex induces transcription of TIMP1 [ExTRI, GEREDB, NTNU.Curated, TFactS, TRRUST; PMID 10051488, 10388555, 10497161, 11337499, 12525489, 1420363, 15485866, 15777790, 15860571, 15987715, 17133482, 2159816, 24036113, 8557686, 8559663, 8601460, 9478976]
21. JUND complex induces transcription of TIMP1 [ExTRI, GEREDB, NTNU.Curated, TFactS, TRRUST; PMID 10051488, 10388555, 10497161, 11337499, 12525489, 1420363, 15485866, 15777790, 15860571, 15987715, 17133482, 2159816, 24036113, 8557686, 8559663, 8601460, 9478976]
22. JUN+JUNB complex induces transcription of TIMP1 [ExTRI, GEREDB, NTNU.Curated, TFactS, TRRUST; PMID 10051488, 10388555, 10497161, 11337499, 12525489, 1420363, 15485866, 15777790, 15860571, 15987715, 17133482, 2159816, 24036113, 8557686, 8559663, 8601460, 9478976]
23. JUN+JUND complex induces transcription of TIMP1 [ExTRI, GEREDB, NTNU.Curated, TFactS, TRRUST; PMID 10051488, 10388555, 10497161, 11337499, 12525489, 1420363, 15485866, 15777790, 15860571, 15987715, 17133482, 2159816, 24036113, 8557686, 8559663, 8601460, 9478976]
24. JUN (Transcription factor Jun) induces transcription of TIMP1 [ExTRI, GEREDB, NTNU.Curated, RegNetwork, TFactS, TRED, DoRothEA confidence D; PMID 12525489, 15777790, 2159816, 8557686, 8559663, 8601460]
25. SP1 (Transcription factor Sp1) induces transcription of TIMP1 [DoRothEA-A, ExTRI, HTRI, HTRIdb, NTNU.Curated, RegNetwork, TFactS, TRED, TRRD, TRRUST, DoRothEA confidence A; PMID 11348466, 11830330, 15048879, 16931573, 22415074, 9478976]
26. STAT3 (Signal transducer and activator of transcription 3) induces transcription of TIMP1 [ARACNe-GTEx, ExTRI, GEREDB, NTNU.Curated, RegNetwork, TRED, TRRUST, DoRothEA confidence A; PMID 11918744, 15161657, 15920698, 16931573, 24036113, 8559663]
27. FOS (Protein c-Fos) induces transcription of TIMP1 [ExTRI, NTNU.Curated, RegNetwork, TRED, DoRothEA confidence D; PMID 12525489, 15777790, 2159816, 8601460, 9478976]
28. JUND (Transcription factor JunD) induces transcription of TIMP1 [ExTRI, NTNU.Curated, TRRUST, DoRothEA confidence D; PMID 10051488, 11337499, 12525489, 15860571, 17133482]
29. NFKB1 complex represses transcription of TIMP1 [ExTRI, TRRUST; PMID 11426939, 14600595, 17012236, 23258989]
30. NFKB1+NFKB2 complex represses transcription of TIMP1 [ExTRI, TRRUST; PMID 11426939, 14600595, 17012236, 23258989]
31. NFKB1+REL complex represses transcription of TIMP1 [ExTRI, TRRUST; PMID 11426939, 14600595, 17012236, 23258989]
32. NFKB1+RELA complex represses transcription of TIMP1 [ExTRI, TRRUST; PMID 11426939, 14600595, 17012236, 23258989]
33. NFKB1+RELB complex represses transcription of TIMP1 [ExTRI, TRRUST; PMID 11426939, 14600595, 17012236, 23258989]
34. NFKB2 complex represses transcription of TIMP1 [ExTRI, TRRUST; PMID 11426939, 14600595, 17012236, 23258989]
35. NFKB2+REL complex represses transcription of TIMP1 [ExTRI, TRRUST; PMID 11426939, 14600595, 17012236, 23258989]
36. NFKB2+RELA complex represses transcription of TIMP1 [ExTRI, TRRUST; PMID 11426939, 14600595, 17012236, 23258989]
37. NFKB2+RELB complex represses transcription of TIMP1 [ExTRI, TRRUST; PMID 11426939, 14600595, 17012236, 23258989]
38. REL complex represses transcription of TIMP1 [ExTRI, TRRUST; PMID 11426939, 14600595, 17012236, 23258989]
39. RELA complex represses transcription of TIMP1 [ExTRI, TRRUST; PMID 11426939, 14600595, 17012236, 23258989]
40. RELA+RELB complex represses transcription of TIMP1 [ExTRI, TRRUST; PMID 11426939, 14600595, 17012236, 23258989]
41. RELB complex represses transcription of TIMP1 [ExTRI, TRRUST; PMID 11426939, 14600595, 17012236, 23258989]
42. REL+RELA complex represses transcription of TIMP1 [ExTRI, TRRUST; PMID 11426939, 14600595, 17012236, 23258989]
43. REL+RELB complex represses transcription of TIMP1 [ExTRI, TRRUST; PMID 11426939, 14600595, 17012236, 23258989]
44. ETV4 (ETS translocation variant 4) induces transcription of TIMP1 [ExTRI, NTNU.Curated, RegNetwork, TRED, DoRothEA confidence D; PMID 10051488, 10692475, 1420363]
45. ETS1 (Protein C-ets-1) activates (majority of sources) or inhibits TIMP1 [ExTRI, NTNU.Curated, RegNetwork, TFactS, TRED, TRRD, DoRothEA confidence A; PMID 10051488, 8557686]
46. FOSB (Protein FosB) activates (majority of sources) or inhibits TIMP1 [ExTRI, GEREDB, NTNU.Curated, TRRUST, DoRothEA confidence D; PMID 10051488, 11337499]
47. HIF1A (Hypoxia-inducible factor 1-alpha) induces transcription of TIMP1 [ARACNe-GTEx, ExTRI, KEGG, RegNetwork, TFactS, TRED, DoRothEA confidence A; PMID 10334664, 15048879]
48. NFKB1 (Nuclear factor NF-kappa-B p105 subunit) represses transcription of TIMP1 [RegNetwork, TRED, TRRUST, DoRothEA confidence A; PMID 11426939, 14600595]
49. RELA (Transcription factor p65) represses transcription of TIMP1 [ARACNe-GTEx, ExTRI, TRRUST, DoRothEA confidence A; PMID 14600595, 17012236]
50. SMAD3 (SMAD family member 3) induces transcription of TIMP1 [GEREDB, RegNetwork, TFactS, TRED, DoRothEA confidence A; PMID 11279127, 20869563]
51. STAT1 (Signal transducer and activator of transcription 1-alpha/beta) induces transcription of TIMP1 [GEREDB, RegNetwork, TRED, TRRUST, DoRothEA confidence A; PMID 11918744, 12846741]
52. ASH1L (Histone-lysine N-methyltransferase ASH1L) induces transcription of TIMP1 [TRRUST, DoRothEA confidence D; PMID 22488473]
53. EGR1 (Early growth response protein 1) induces transcription of TIMP1 [ExTRI, NTNU.Curated, RegNetwork, TRED, DoRothEA confidence D; PMID 12571843]
54. FOSL2 (Fos-related antigen 2) represses transcription of TIMP1 [NTNU.Curated, TRRUST, DoRothEA confidence D; PMID 11337499]
55. GATA1 (Erythroid transcription factor) induces transcription of TIMP1 [ExTRI, NTNU.Curated; PMID 16107690]
56. PAX5 (Paired box protein Pax-5) induces transcription of TIMP1 [TRRUST, DoRothEA confidence D; PMID 22105368]
57. PPARD (Peroxisome proliferator-activated receptor delta) induces transcription of TIMP1 [TRRUST, DoRothEA confidence D; PMID 17511960]
58. RUNX1 (Runt-related transcription factor 1) induces transcription of TIMP1 [ARACNe-GTEx, ExTRI, GEREDB, HOCOMOCO, JASPAR, NTNU.Curated, TRRUST, DoRothEA confidence B; PMID 15051730]
59. RUNX2 (Runt-related transcription factor 2) induces transcription of TIMP1 [ExTRI, NTNU.Curated; PMID 15051730]
60. RUNX3 (Runt-related transcription factor 3) induces transcription of TIMP1 [ExTRI, NTNU.Curated, TRRUST, DoRothEA confidence D; PMID 21128246]
61. SP3 (Transcription factor Sp3) induces transcription of TIMP1 [DoRothEA-A, HTRI, HTRIdb, TRRUST, DoRothEA confidence A; PMID 11830330]
62. TWIST1 (Twist-related protein 1) represses transcription of TIMP1 [ARACNe-GTEx, GEREDB, TFe, TRRUST, DoRothEA confidence A; PMID 19513566]
63. hsa-miR-1293 targets the mRNA of TIMP1 [miRTarBase; PMID 23943285]
64. hsa-miR-138-5p targets the mRNA of TIMP1 [miRTarBase; PMID 33733597]
65. hsa-miR-181a-5p targets the mRNA of TIMP1 [miRTarBase; PMID 22492871]
66. hsa-miR-21 targets the mRNA of TIMP1 [ncRDeathDB; PMID 21426775]
67. hsa-miR-21* targets the mRNA of TIMP1 [ncRDeathDB; PMID 21426775]
68. hsa-miR-377-3p targets the mRNA of TIMP1 [miRTarBase; PMID 25998046]
69. hsa-miR-519a-3p targets the mRNA of TIMP1 [miRTarBase; PMID 22262409]
70. Binding partners, no direction known: ECH1 [HPRD, SPIKE; PMID 16169070]; EEF1B2 [HPRD, SPIKE; PMID 16169070]; MMP3 [HINT, HPRD, Lit-BM-17, SPIKE; PMID 12475252, 12834347, 31040180, 35101440, 8535233, 9288970]; RECQL5 [HPRD, SPIKE; PMID 16169070]

Intercellular roles and location: ecm regulator, extracellular, intracellular, secreted, secreted peptidase inhibitor